BICC1 (Homo sapiens): relations recorded in Comparative Toxicogenomics Database
Pathway Commons computed the links between genes from records about chemicals. Many just mean that two genes share a chemical or a treatment in the cited papers.

BICC1 has its expression controlled by NOG [PMID 27188386]; PPARA [PMID 19710929]; TP53 [PMID 19946333].
BICC1 has its state changed by AQP7 [PMID 11972053, 32406909]; AQP9 [PMID 11972053, 19341753, 32406909]; AS3MT [PMID 28537708, 32406909]; CTSL [PMID 23968587, 32406909]; GSTO1 [PMID 16930657, 32406909]; PNP [PMID 12928150, 19248796, 32406909]; SLCO1B1 [PMID 16479312, 32406909].
BICC1 is affected by 2,3,7,8-tetrachlorodibenzodioxine [PMID 20106945, 21632981, 26238291]; 3-Nitrobenzanthrone [PMID 34036453]; 4,4'-sulfonyldiphenol [PMID 31601247]; FR900359 [PMID 37730182]; aflatoxin B1 [PMID 20106945, 27153756, 30157460]; aflatoxin M1 [PMID 30928695]; aristolochic acid A [PMID 33212167]; arsenite(3-) [PMID 32406909]; benzo[a]pyrene [PMID 19770486, 21632981, 22300585, 27901495]; bisphenol A [PMID 25181051, 29275510, 30951980, 32156529, 34585602]; butan-1-ol [PMID 29432896]; butanal [PMID 26079696]; cisplatin [PMID 27392435]; cyclosporin A [PMID 19770486, 20106945, 27989131]; dorsomorphin [PMID 27188386]; doxorubicin [PMID 29803840]; ethanol [PMID 29432896]; glycidyl methacrylate [PMID 36641056]; leflunomide [PMID 28988120]; melphalan [PMID 22363485]; nickel atom [PMID 25583101]; nickel sulfate [PMID 22714537]; phenylmercury acetate [PMID 26272509, 27188386]; pirinixic acid [PMID 19710929]; silicon dioxide [PMID 25351596].
BICC1 is affected by triclosan [PMID 30510588]; valproic acid [PMID 23179753, 24383497, 26272509, 27188386, 28001369, 29154799].
BICC1 is in a complex with G3BP1.